Relations of Homo sapiens IL18RAP in Comparative Toxicogenomics Database, through Pathway Commons
Gene-to-gene relations here were derived automatically, often by joining two papers through a shared chemical. They need not mean that one gene acts on the other.

IL18RAP is affected by 17beta-estradiol [PMID 22217510]; Arsenic [PMID 28793237]; CGP 52608 [PMID 28238834]; N-Nitrosopyrrolidine [PMID 32234424]; S-(1,2-dichlorovinyl)-L-cysteine [PMID 35811015]; all-trans-retinoic acid [PMID 33167477]; butanal [PMID 26079696]; dimethylarsinic acid [PMID 28793237]; lipopolysaccharide [PMID 18192897, 31059760, 35811015]; methotrexate [PMID 17400583]; nickel atom [PMID 25583101]; norethisterone acetate [PMID 22217510]; paracetamol [PMID 31059760]; rosuvastatin calcium [PMID 18192897]; silicon dioxide [PMID 23806026]; sulforaphane [PMID 26833863].
IL18RAP is in a complex with RORA.